Text mining of the figure suggests these Homo sapiens genes: GC, TET1, TET3, TET2, UHRF1, DNMT1, TDG

Caption: Pathways of DNA demethylation mediated by TET enzymes. (A) Model of passive replication-dependent DNA demethylation. The diagrams illustrate the two opposite fates of a hemihydroxymethylated CpG dinucleotide through two rounds of DNA replication. The left panel shows the replication-dependent DNA demethylation, in which DNA methylation is lost on the DNA strand opposite to 5hmC. The right panel shows the reverse outcome, in which maintenance of DNA methylation is achieved by DNMT1 in complex with UHRF1/2 or DNMT3A/B. The relative extent of these two opposing outcomes of 5hmC deposition in vivo remains to be determined and is likely influenced by global as well as locus-specific factors. In both cases, newly replicated DNA dilutes 5hmC during cell division. (B) Model of active DNA demethylation by a TET/TDG (thymine–DNA–glycosylase)/BER (base excision repair)-dependent pathway. A cytosine base can be methylated by the DNA methylation machinery (DNMT1 or DNMT3A/B) to form 5mC, which in turn can be iteratively oxidized by TET enzymes to produce 5hmC, 5fC, and 5caC. TDG then recognizes 5fC and 5caC, and the oxidized cytosine base is excised. This yields an abasic site that is repaired by BER and results in restoration of the unmodified cytosine state. Additional pathways of active DNA demethylation have been suggested (for review, see ). (SAH) S-adenosyl-homocysteine; (SAM) S-adenosyl-methionine.
Paper: Role of TET enzymes in DNA methylation, development, and cancer. Kasper Dindler Rasmussen, et al. Genes Dev. 2016 Apr 1;30(7):733-750. PMC4826392, Figure 2
Pathway figure: Pathways of DNA demethylation mediated by TET enzymes
